GTP 3',8-cyclase / cyclic pyranopterin monophosphate synthase
KEGG ortholog K20967
Symbol: MOCS1
EC: 4.1.99.22, 4.6.1.17

## Reactions catalysed
GTP + S-Adenosyl-L-methionine + Reduced acceptor <=> (8S)-3',8-Cyclo-7,8-dihydroguanosine 5'-triphosphate + 5'-Deoxyadenosine + L-Methionine + Acceptor (R09394)
(8S)-3',8-Cyclo-7,8-dihydroguanosine 5'-triphosphate + H2O <=> Precursor Z + Diphosphate (R11372)

## Pathways
Folate biosynthesis (map00790)
Metabolic pathways (map01100)
Biosynthesis of cofactors (map01240)

## Modules
Molybdenum cofactor biosynthesis, GTP => molybdenum cofactor (M00880)

## Diseases
Molybdenum cofactor deficiency (H02311)

## Functional classification
Enzymes > 4. Lyases > 4.1  Carbon-carbon lyases > 4.1.99  Other carbon-carbon lyases > 4.1.99.22  GTP 3',8-cyclase
Enzymes > 4. Lyases > 4.6  Phosphorus-oxygen lyases > 4.6.1  Phosphorus-oxygen lyases (only sub-subclass identified to date) > 4.6.1.17  cyclic pyranopterin monophosphate synthase

## Genes in model organisms
Homo sapiens (human): MOCS1
Mus musculus (house mouse): Mocs1
Drosophila melanogaster (fruit fly): Mocs1
Caenorhabditis elegans (nematode): moc-5, F49H6.5
Rattus norvegicus (rat): Mocs1
Danio rerio (zebrafish): mocs1

## Cross-references
COG: COG2896 COG0315
GO: 0061798 0061799

## References
Hanzelmann P et al. Functionality of alternative splice forms of the first enzymes involved in human molybdenum cofactor biosynthesis. J Biol Chem 277:18303-12 (2002) doi:10.1074/jbc.M200947200
